Candidate Caenorhabditis elegans genes, from OCR of the figure and alias matching: dbl-1, daf-7, daf-1, sma-6, daf-4, tag-68, sma-4, daf-8, sma-2, daf-14, sma-3, daf-5, sma-9, daf-3

Caption: Generic transforming growth factor β (TGF-β) family signaling pathway through Smads compared with the Caenorhabditis elegans dauer pathway and the C. elegans Sma/Mab pathway. (A) The classic TGF-β signaling pathway. (B) The dauer pathway. Note that DAF-3, the co-Smad, negatively regulates the pathway and may reside in the nucleus rather than being transported with the R-Smads. DAF-5 is the SnoN/c-Ski ortholog and has only been shown to function in the dauer pathway and not in the Sma/Mab pathway. The inhibitory Smad (I-Smad) TAG-68 is noted with a question mark, as its role in the dauer pathway is not clearly established. (C) The Sma/Mab pathway. The two R-Smads, SMA-2 and SMA-3, associate with SMA-4, the co-Smad, and translocate to the nucleus. One characterized transcription factor, Schnurri, aids in transcription of downstream target genes. The I-Smad TAG-68 is noted with a question mark for the Sma/Mab pathway as well, as its role in this pathway is not clearly established.
Paper: The TGF-β Family in Caenorhabditis elegans. Cathy Savage-Dunn, et al. Cold Spring Harb Perspect Biol. 2017 Jun;9(6):a022178. PMC5453393, F1
Pathway figure: Generic transforming growth factor B (TGFB) family signaling pathway through Smads compared with the Caenorhabditis elegans dauer pathway and the C
